Regulated entity: PPP1R15A
Type: protein
Organism: Homo sapiens
Identifier: O75807
Protein name: Protein phosphatase 1 regulatory subunit 15A

Curated causal relations that act on it:
SMAD7 (SMAD family member 7) up-regulates PPP1R15A by binding.
  Evidence (PMID 14718519; Homo sapiens): We found smad7 interacts with growth arrest and dna damage protein, gadd34, a regulatory subunit of the protein phosphatase 1 (pp1) holoenzyme, which subsequently recruits catalytic subunit of pp1 (pp1c) to dephosphorylate t?RI.

LYN (Tyrosine-protein kinase Lyn) up-regulates PPP1R15A by phosphorylation.
  Evidence (PMID 11517336; Homo sapiens): Gadd34 was tyrosine-phosphorylated in vivo in a lyn-dependent manner.

ATF4 (Cyclic AMP-dependent transcription factor ATF-4) increases the expression of PPP1R15A by transcriptional regulation.
  Evidence (PMID 31226023; Homo sapiens): ATF4 also induces another bZIP protein C/EBP-homologous protein (CHOP), which is responsible for triggering apoptosis in cells under prolonged ER stress. ATF4 and CHOP further induce growth arrest and DNA damage–inducible protein 34 (GADD34),a regulatory subunit of protein phosphatase 1 (PP1) that dephosphorylates eIF2α. This negative feedback mechanism enables protein synthesis to resume after resolution of ER stress.

DDIT3 (DNA damage-inducible transcript 3 protein) increases the expression of PPP1R15A by transcriptional regulation.
  Evidence (PMID 31226023; Homo sapiens): ATF4 also induces another bZIP protein C/EBP-homologous protein (CHOP), which is responsible for triggering apoptosis in cells under prolonged ER stress. ATF4 and CHOP further induce growth arrest and DNA damage–inducible protein 34 (GADD34),a regulatory subunit of protein phosphatase 1 (PP1) that dephosphorylates eIF2α. This negative feedback mechanism enables protein synthesis to resume after resolution of ER stress.

EIF2AK3 (Eukaryotic translation initiation factor 2-alpha kinase 3) up-regulates the quantity of PPP1R15A by transcriptional regulation.
  Evidence (PMID 11381086; Homo sapiens): GADD34 induction in the UPR was dependent on the activity of the ER stress–inducible eIF2α kinase PERK

TFEB (Transcription factor EB) increases the expression of PPP1R15A by transcriptional regulation.
  Evidence (PMID 32978159): We found that the main regulator of the starvation-induced transcriptional program, TFEB, counteracts protein synthesis inhibition by directly activating expression of GADD34, a component of the protein phosphatase 1 complex that dephosphorylates eIF2α.

BAG1 (BAG family molecular chaperone regulator 1) down-regulates the activity of PPP1R15A.
  Evidence (PMID 12724406; Homo sapiens, SW-480 cell): Human BAG-1 proteins bind to the cellular stress response protein GADD34 and interfere with GADD34 functions. BAG-1 negatively modulates GADD34-bound PP1 activity, and the expression of BAG-1 isoforms can also mask GADD34-mediated inhibition of colony formation and suppression of transcription. Our findings suggest that BAG-1 may function to suppress the GADD34-mediated cellular stress response and support a role for BAG-1 in the survival of cells undergoing stress.